MNXR166816: phosphatidylserine sn-1 acylhydrolase

Reaction: a fatty acid (MNXM1371144) + sn-glycero-3-phospho-L-serine (MNXM741695) = a 1-acyl-sn-glycero-3-phospho-L-serine (MNXM733045) + H2O (WATER)
Not balanced or not checked.
Compounds:
- a fatty acid (MNXM1371144; chebi:28868), CO2*, charge -1, SMILES [*]C(=O)[O-]
- sn-glycero-3-phospho-L-serine (MNXM741695; chebi:64765), C6H13NO8P, charge -1, SMILES [NH3+][C@@H](COP(=O)([O-])OC[C@H](O)CO)C(=O)[O-]
- a 1-acyl-sn-glycero-3-phospho-L-serine (MNXM733045; chebi:64379), C7H12NO9P*, charge -1, SMILES [*]C(=O)OC[C@@H](O)COP(=O)([O-])OC[C@H]([NH3+])C(=O)[O-]
- H2O (WATER; mnx:WATER), H2O, charge 0, SMILES [H]O[H]
EC numbers: 3.1.1.111 (phosphatidylserine sn-1 acylhydrolase)

The same reaction in each source database:
- Rhea 32979: a 1-acyl-sn-glycero-3-phospho-L-serine + H2O = sn-glycero-3-phospho-L-serine + a fatty acid + H(+)
